Automatic matches of the figure's words to Homo sapiens gene names (unchecked): SMAD2, UNK, GSK3B, NOTCH1, NOTCH4, SMAD3, DLL4, DLL3, JAG1, JAG2, MDK, DTX1, LFNG, MFNG, ITCH, DTX4, ADAM17, ADAM10, LEF1

Caption: Each example shows a major mechanism that makes them a source of signaling diversification: paralog-specific interaction profiles, expression patterns, and protein regulators. (a) SMAD2 and SMAD3 critical paralog proteins are represented with their domain structures and major phosphorylation motifs. Note the 30 amino acid insert in SMAD2 (red), the different phosphorylation sites (dark green) and the different binding partners of SMAD2 and 3, including the absence of the DNA-binding site in SMAD2. Only multi-pathway protein interactors are presented (except ALK4, ALK5 and ALK7, which are receptors of the TGF-β pathways). Phosphorylations are represented by directed edges from a kinase, and protein interactions by edges without arrows. Relative affinity of an interaction is shown with normal and dashed lines. NLS: Nuclear Localization Signal, TA: Transcription Activator. Structure and binding information are based on the work of Wrighton et al. (b) The role of paralog-specific ligands and co-factors is demonstrated with the NOTCH critical paralog group. Activating interactions are shown with green arrows, inhibiting interactions with red blunted arrows. Dashed links are for indirect effects. NOTCH interactors are shown in blue, and those that function in other pathways are highlighted with a yellow border. Only NOTCH1 has connections to such proteins. MFNG and LFNG have opposing effects on NOTCH1 and NOTCH2 meanwhile, NOTCH3 can inhibit NOTCH1 interactions within the Notch pathway. (c) Two MAPK critical paralog groups. For clarity, only selected interactor proteins are shown, and we excluded phosphatases and scaffold proteins. We present the expression patterns of each protein in three selected tissue types where the expression difference illustrates its regulatory role in the regulation of signaling flow: liver and gall (brown), cardiovascular (red), peripheral nervous system (green). Full circles represent expressed proteins, while empty circles represent non-expressed ones. Edges are marked with the color of the tissue, where the given interaction may happen as both interactor proteins are present. Note, the different ways of signaling flow and output functions in the three tissues based on expression levels only.
Paper: Identification of critical paralog groups with indispensable roles in the regulation of signaling flow. Dezso Modos, et al. Sci Rep. 2016;6:38588. PMC5138592, F5
Pathway figure: Identification of critical paralog groups with indispensable roles in the regulation of signaling flow
